Reaction: sucrose (MNXM1104180) + H(+) (MNXM1) + a nucleoside diphosphate (MNXM735701) = D-fructose (MNXM1363862) + a nucleoside diphosphate-glucose (MNXM741134)
Mass and charge balanced.
Compounds:
- sucrose (MNXM1104180; chebi:17992), C12H22O11, charge 0, SMILES OC[C@H]1O[C@@](CO)(O[C@H]2O[C@H](CO)[C@@H](O)[C@H](O)[C@H]2O)[C@@H](O)[C@@H]1O
- H(+) (MNXM1; mnx:PROTON), H, charge 1, SMILES [H+]
- a nucleoside diphosphate (MNXM735701; metacycM:Nucleoside-Diphosphates), C5H7O9P2*2, charge -3, SMILES [*][C@@H]1[C@H](O)[C@@H](COP(=O)([O-])OP(=O)([O-])[O-])O[C@H]1[*]
- D-fructose (MNXM1363862; chebi:37721), C6H12O6, charge 0, SMILES OC[C@H]1OC(O)(CO)[C@@H](O)[C@@H]1O
- a nucleoside diphosphate-glucose (MNXM741134; metacycM:NDP-glucoses), C11H18O14P2*2, charge -2, SMILES [*][C@@H]1[C@H](O)[C@@H](COP(=O)([O-])OP(=O)([O-])O[C@@H]2O[C@H](CO)[C@@H](O)[C@H](O)[C@H]2O)O[C@H]1[*]

The same reaction in each source database:
- MetaCyc: a nucleoside diphosphate-glucose + D-fructofuranose <=> a nucleoside diphosphate + sucrose + H+

Names: sucrose synthase
EC numbers: 2.4.1.13 (sucrose synthase)
Source identifiers: MetaCyc RXN-6222
MetaNetX MNXR149839
